Automatic matches of the figure's words to Homo sapiens gene names (unchecked): HIF1A, BDNF, CXCR4, STAT3, MTOR

Caption: Current working model of the signaling pathway components (shaded areas) that are differentially regulated in C57 and CD-1 pup brain tissues and cultured NSCs under normoxic and hypoxic (Hx) conditions. Inducers rBDNF, rVEGF, rSDF-1 are shown in bold type; inhibitors sFLT-1, sTrkB, anti-SDF-1, C-PTIO, l-NG-monomethyl arginine citrate (l-NMMA) are shown in bold italic type. NO, nitric oxide; eNOS, endothelial nitric oxide synthase; MEK, mitogen-activated protein kinase kinase; Janus tyrosine kinase (JAK), STAT, signal transducer and activator of transcription; AMPK, AMP-activated protein kinase. (Drawn from data and concepts presented in Nakamura et al, Liu and Simon, van den Beucken et al, Simon et al, Li et al,, and this study). sFLT-1, soluble fms-like tyrosine kinase-1; sTrkB, soluble neurotrophic tyrosine kines, receptor, type 2; c-PTIO, carboxy-2-phenyl-4, 4, 5, 5 tetramethylimidazoline-1-oxyl-3 oxide.
Paper: Strain Differences in Behavioral and Cellular Responses to Perinatal Hypoxia and Relationships to Neural Stem Cell Survival and Self-Renewal . Qi Li, et al. Am J Pathol. 2009 Nov;175(5):2133-2146. PMC2774076, F7
Pathway figure: Current working model of the signaling pathway components (shaded areas) that are differentially regulated in C57 and CD-1 pup brain tissues and cultured NSCs under normoxic and hypoxic (Hx) conditions
